Pathway figure: Blood coagulation pathway and protein C anticoagulant pathway
Paper: LPS-Toll-Like Receptor-Mediated Signaling on Expression of Protein S and C4b-Binding Protein in the Liver. Tatsuya Hayashi, et al. Gastroenterol Res Pract. 2010;2010:189561. PMC2933859, F1

Caption: Blood coagulation pathway and protein C anticoagulant pathway. Thrombin, bound to thrombomodulin (TM), activates protein C which binds to endothelial protein C receptor (EPCR). Activated protein C (APC) inactivates coagulation factor Va (Va) and factor VIIIa (VIIIa) in the presence of protein S (PS). PS circulates in free form and in complex with C4b-binding protein (C4BP) in plasma, and the free form of PS plays a role as a cofactor of APC. TF: Tissue factor, PL: Phospholipids.
